Data on one enzyme class from the literature (BRENDA) (part 1 of 2)
Reaction: Hydrolysis of (1->2)-alpha-D-(4-O-methyl)glucuronosyl links in the main chain of hardwood xylans

Ishihara, M.; Shimizu, K. alpha-(1->2)-Glucuronidase in the enzymatic saccharification of hardwood xylan. I. Screening of alpha-glucuronidase producing fungi (1988), Mokuzai Gakkaishi, 34, 58-64.
Organisms: Agaricus bisporus, Agaricus bisporus 307, Laetiporus sulphureus var. miniatus, Pleurotus ostreatus, Polyporus versicolor, Trichoderma aureoviride, Trichoderma hamatum, Trichoderma harzianum, Trichoderma koningii, Trichoderma longibrachiatum, Trichoderma viride, Trichoderma sp., Trichoderma sp. No.3, Trichoderma sp. No.4, Trichoderma sp. No.5, Tyromyces palustris
Natural substrates and products: xylan + H2O -> 4-O-methyl-alpha-D-glucuronic acid + ? [Agaricus bisporus, Trichoderma viride, Trichoderma harzianum, Pleurotus ostreatus, Tyromyces palustris, Polyporus versicolor, Trichoderma koningii, Trichoderma longibrachiatum, Trichoderma sp., Trichoderma aureoviride, Laetiporus sulphureus var. miniatus, Trichoderma hamatum, Trichoderma sp. No.4, Trichoderma sp. No.3, Trichoderma sp. No.5, Agaricus bisporus 307]
Substrates and products: xylan + H2O -> 4-O-methyl-alpha-D-glucuronic acid + ? (liberates 4-O-methyl-D-glucuronic acid from the main chain of the hardwood xylan) [Agaricus bisporus, Trichoderma viride, Trichoderma harzianum, Pleurotus ostreatus, Tyromyces palustris, Polyporus versicolor, Trichoderma koningii, Trichoderma longibrachiatum, Trichoderma sp., Trichoderma aureoviride, Laetiporus sulphureus var. miniatus, Trichoderma hamatum, Trichoderma sp. No.4, Trichoderma sp. No.3, Trichoderma sp. No.5, Agaricus bisporus 307]
Localisation: extracellular [Agaricus bisporus, Trichoderma viride, Trichoderma harzianum, Pleurotus ostreatus, Tyromyces palustris, Polyporus versicolor, Trichoderma koningii, Trichoderma longibrachiatum, Trichoderma sp., Trichoderma aureoviride, Laetiporus sulphureus var. miniatus, Trichoderma hamatum]
Storage: labile even if frozen [Tyromyces palustris]

Zaide, G.; Shallom, D.; Shulami, S.; Zolotnitsky, G.; Golan, G.; Baasov, T.; Shoham, G.; Shoham, Y. Biochemical characterization and identification of catalytic residues in alpha-glucuronidase from Bacillus stearothermophilus T-6 (2001), Eur. J. Biochem., 268, 3006-3016.
Organisms: Geobacillus stearothermophilus, Geobacillus stearothermophilus T-6
Substrates and products: aldotetraouronic acid + H2O -> 4-O-methyl-D-glucuronic acid + Xylbeta(1-4)Xylbeta(1-4)Xylbeta(1-4)Xyl [Geobacillus stearothermophilus, Geobacillus stearothermophilus T-6]
Inhibitors (-): Ag+ [Geobacillus stearothermophilus]; Cu2+ [Geobacillus stearothermophilus]; Hg2+ [Geobacillus stearothermophilus]; K+ [Geobacillus stearothermophilus]; Ni2+ [Geobacillus stearothermophilus]; Zn2+ [Geobacillus stearothermophilus]
KM: 0.2 mM for aldotetraouronic acid (55°C, pH 5,5) [Geobacillus stearothermophilus]
kcat: 54.9 s-1 for aldotetraouronic acid (55°C, pH 5,5) [Geobacillus stearothermophilus]
Specific activity: 42 µmol/min/mg (after gel filtration) [Geobacillus stearothermophilus]
Variants: AguADELTAC (lacks the last 81 amino acids, heat labile, 0.1% of the specific activity of the wild-type enzyme at 35°C) [Geobacillus stearothermophilus]; AguADELTAN (lacks the first 126 amino acids, 1% of the specific activity of the wild-type enzyme at 55°C) [Geobacillus stearothermophilus]; AguADELTANC (lacks the first 126 and last 81 amino acids, is insoluble) [Geobacillus stearothermophilus]; D274A (no change in activity) [Geobacillus stearothermophilus]; D364A (great decrease in activity) [Geobacillus stearothermophilus]; E158N (decrease in activity) [Geobacillus stearothermophilus]; E285N (decrease in activity) [Geobacillus stearothermophilus]; E386Q (decrease in activity) [Geobacillus stearothermophilus]; E392C (great decrease in activity) [Geobacillus stearothermophilus]; E510A (decrease in activity) [Geobacillus stearothermophilus]
Subunits: dimer (alpha2, 2 * 78480, deduced from nucleotide sequence) [Geobacillus stearothermophilus]
Molecular weight: 78480 Da (alpha2, 2 * 78480, deduced from nucleotide sequence) [Geobacillus stearothermophilus]; 150000 Da (gel filtration) [Geobacillus stearothermophilus]
pH optimum: 5.5-6 [Geobacillus stearothermophilus]
pH range: 4.5-7.5 (at pH 4.5 and 7.5 retains 40% of enzyme activity) [Geobacillus stearothermophilus]
Temperature optimum: 65 °C [Geobacillus stearothermophilus]
Thermal stability: 70 °C (fully active after 20 min) [Geobacillus stearothermophilus]; 73.4 °C (denaturation temperature) [Geobacillus stearothermophilus]
Cloning: overexpression in Escherichia coli [Geobacillus stearothermophilus]

Nurizzo, D.; Nagy, T.; Gilbert, H.J.; Davies, G.J. The structural basis for catalysis and specificity of the Pseudomonas cellulosa alpha-glucuronidase, GlcA67A (2002), Structure, 10, 547-556.
Organisms: Cellvibrio japonicus
Natural substrates and products: xylan + H2O -> 4-O-methyl-alpha-D-glucuronic acid + ?
Substrates and products: aldobiouronic acid + H2O -> 4-O-methyl-alpha-D-glucuronic acid + ?; aldopentaouronic acid + H2O -> 4-O-methyl-D-glucuronic acid + Xylbeta(1-4)Xylbeta(1-4)Xylbeta(1-4)Xylbeta(1-4)Xyl; aldotetraouronic acid + H2O -> 4-O-methyl-D-glucuronic acid + Xylbeta(1-4)Xylbeta(1-4)Xylbeta(1-4)Xyl; aldotriouronic acid + H2O -> 4-O-methyl-alpha-D-glucuronic acid + Xylbeta(1-4)Xylbeta(1-4)Xyl; xylan + H2O -> 4-O-methyl-alpha-D-glucuronic acid + ? (liberates 4-O-methyl-D-glucuronic acid from the main chain of the hardwood xylan); xylan + H2O -> xylobiose + ?
KM: 0.28 mM for aldotriouronic acid (37°C, pH 6.5); 0.36 mM for aldotetraouronic acid (37°C, pH 6.5); 0.42 mM for aldopentaouronic acid (37°C, pH 6.5); 0.53 mM for aldobiouronic acid (37°C, pH 6.5)
kcat: 69.2 s-1 for aldobiouronic acid (37°C, pH 6.5); 96 s-1 for aldotriouronic acid (37°C, pH 6.5); 103 s-1 for aldotetraouronic acid (37°C, pH 6.5); 132 s-1 for aldopentaouronic acid (37°C, pH 6.5)
Variants: D365A (much less active than wild type); D365C (much less active than wild type); E292A (much less active than wild type); E292C (much less active than wild type); E393A (much less active than wild type); E393C (less active than wild type)
Subunits: dimer (alpha2, 2 * 77000, SDS-PAGE, crystal structure)
Molecular weight: 77000 Da (alpha2, 2 * 77000, SDS-PAGE, crystal structure); 150000 Da (gel filtration)
Crystal structure: vapor phase diffusion using the hanging drop method, 250 mM MgCl2 and 20% v/v ethylene glycol with 15% w/v polyethylene glycol 3350 as prcipitant at 20°C, triclinic space group P1 with a: 69.9 A, b: 74.7 A, c: 87.6 A, alpha: 115.2°, beta: 93.1° and gamma: 109.3°
Cloning: expression as a His10-thioredoxin fusion protein in Escherichia coli

Teplitsky, A.; Shulami, S.; Moryles, S.; Zaide, G.; Shoham, Y.; Shoham, G. Crystallization and preliminary X-ray analysis of alpha-D-glucuronidase from Bacillus stearothermophilus T-6 (1999), Acta Crystallogr. Sect. D, 55, 869-872.
Organisms: Geobacillus stearothermophilus, Geobacillus stearothermophilus T-6
Natural substrates and products: xylan + H2O -> 4-O-methyl-alpha-D-glucuronic acid + ? [Geobacillus stearothermophilus, Geobacillus stearothermophilus T-6]
Substrates and products: xylan + H2O -> 4-O-methyl-alpha-D-glucuronic acid + ? (liberates 4-O-methyl-D-glucuronic acid from the main chain of the hardwood xylan) [Geobacillus stearothermophilus, Geobacillus stearothermophilus T-6]
Subunits: dimer (alpha2, 2 * 78480, deduced from nucleotide sequence) [Geobacillus stearothermophilus]
Molecular weight: 78480 Da (alpha2, 2 * 78480, deduced from nucleotide sequence) [Geobacillus stearothermophilus]
pI: 5.42 [Geobacillus stearothermophilus]
Crystal structure: two crystal forms, form T1 is obtained by the vapour-diffusion method using polyethylene glycol as precipitant and 2-propanol as organic additive, tetragonal space group P41212 or P43212 with a and b: 76.1 A and c: 331.2 A, form M1 at slightly lower pH and lower concentration of 2-propanol, monoclinic space group P21 with a: 65.8 A, b: 127.4 A, c: 96.6 A and beta: 97.9° [Geobacillus stearothermophilus]
Cloning: overexpression in Escherichia coli [Geobacillus stearothermophilus]

Tenkanen, M.; Siika-aho, M. An alpha-glucuronidase of Schizophyllum commune acting on polymeric xylan (2000), J. Biotechnol., 78, 149-161.
Organisms: Schizophyllum commune
Subunits: x * 125000, SDS-PAGE
Molecular weight: 125000 Da (x * 125000, SDS-PAGE)
pH optimum: 4.5-5.5
pI: 3.6 (isoelectric focusing)
Thermal stability: 40 °C (stable for 24 h at pH 6-8)

Mierzwa, M.; Tokarewska-Zadora, J.; Deptu?a, T.; Roglaski, J.; szczodrak, J. Purification and characterization of an extracellular alpha-D-glucuronidase from Phlebia radiata (2005), Prep. Biochem. Biotechnol., 35, 243-256.
Organisms: Phlebia radiata
Substrates and products: aldotetraouronic acid + H2O -> 4-O-methyl-D-glucuronic acid + Xylbeta(1-4)Xylbeta(1-4)Xylbeta(1-4)Xyl (and other aldouronic acids); xylan + H2O -> 4-O-methyl-alpha-D-glucuronic acid + ? (active mainly on small substituted xylan oligomers)
Source tissue: culture fluid
Post-translational modification: glycoprotein (15% carbohydrate content of protein)
Molecular weight: 110000 Da (gel filtration)
pH optimum: 3.8
Temperature optimum: 60 °C
pI: 4.4 (isoelectric focusing)
pH stability: 5.5 (stable for prolonged times)
Application: degradation (synergistic effects by use of enzyme and endoxylanase for degradation of oat xylan)

Lee, C.C.; Wagschal, K.; Kibblewhite-Accinelli, R.E.; Orts, W.J.; Robertson, G.H.; Wong, D.W. An alpha-glucuronidase enzyme activity assay adaptable for solid phase screening (2009), Appl. Biochem. Biotechnol., 155, 314-320.
Organisms: Geobacillus stearothermophilus, Geobacillus stearothermophilus T6
Natural substrates and products: aldouronic acid + H2O -> ? [Geobacillus stearothermophilus, Geobacillus stearothermophilus T6]
Substrates and products: aldobiouronic acid + H2O -> 2 D-xylose + 4-O-methyl-D-glucuronic acid [Geobacillus stearothermophilus, Geobacillus stearothermophilus T6]; aldopentaouronic acid + H2O -> 4-O-methyl-D-glucuronic acid + Xylbeta(1-4)Xylbeta(1-4)Xylbeta(1-4)Xylbeta(1-4)Xyl [Geobacillus stearothermophilus, Geobacillus stearothermophilus T6]; aldotetraouronic acid + H2O -> 4-O-methyl-D-glucuronic acid + Xylbeta(1-4)Xylbeta(1-4)Xylbeta(1-4)Xyl [Geobacillus stearothermophilus, Geobacillus stearothermophilus T6]; aldotriouronic acid + H2O -> 4-O-methyl-alpha-D-glucuronic acid + Xylbeta(1-4)Xylbeta(1-4)Xyl [Geobacillus stearothermophilus, Geobacillus stearothermophilus T6]
Cloning: expressed in Escherichia coli SOLR cells carrying pBS expression vectors encoding the alpha-glucuronidase gene [Geobacillus stearothermophilus]
Purification: by gel filtration [Geobacillus stearothermophilus]
Application: development of an activity assay with commercially available reagents that can be used to search DNA libraries for alpha-glucuronidase genes in a highthroughput, solid phase activity screen [Geobacillus stearothermophilus]

Ryabova, O.; Vrsanska, M.; Kaneko, S.; van Zyl, W.H.; Biely, P. A novel family of hemicellulolytic alpha-glucuronidase (2009), FEBS Lett., 583, 1457-1462.
Organisms: Scheffersomyces stipitis CBS 6054
Substrates and products: aldopentaouronic acid + H2O -> 4-O-methyl-D-glucuronic acid + Xylbeta(1-4)Xylbeta(1-4)Xylbeta(1-4)Xylbeta(1-4)Xyl; aldotetraouronic acid + H2O -> 4-O-methyl-D-glucuronic acid + Xylbeta(1-4)Xylbeta(1-4)Xylbeta(1-4)Xyl; beech glucuronoxylan + H2O -> 4-O-methyl-D-glucuronic acid + ?
Specific activity: 0.67 µmol/min/mg (concentrated induction medium); 6.2 µmol/min/mg (9.2fold purified enzyme)
Subunits: x * 120000, SDS-PAGE
Molecular weight: 120000 Da (x * 120000, SDS-PAGE)
pH optimum: 4.4
pH range: 4-5.5 (at pH 4.0 and pH 5.5 the activities represent 25.5% and 51.6% of the activity at the optimum pH, respectively)
Temperature optimum: 60 °C
pI: 4 (isoelectrofocusing); 4.64 (sequence analysis)
Thermal stability: 40 °C (is stable for at least 3 h)
Purification: purified from a concentrated induction medium (mixture of xylobiose, xylotriose and methyl beta-D-xylopyranoside) by a combination of ion-exchange and hydrophobic interaction chromatographies, 9.2fold
Application: alpha-glucuronidase due to its catalytic properties may be of great importance in processes of enzymatic biomass conversion as well as a tool for altering rheological properties of glucuronoxylans

Fujimoto, Z.; Ichinose, H.; Biely, P.; Kaneko, S. Crystallization and preliminary crystallographic analysis of the glycoside hydrolase family 115 alpha-glucuronidase from Streptomyces pristinaespiralis (2011), Acta Crystallogr. Sect. F, 67, 68-71.
Organisms: Streptomyces pristinaespiralis
Substrates and products: beechwood xylan + H2O -> 4-O-methyl-alpha-D-glucuronic acid + D-glucuronic acid + ?; birchwood xylan + H2O -> 4-O-methyl-alpha-D-glucuronic acid + D-glucuronic acid; Xyl-Xyl(MeGlcA)-Xyl-Xyl + H2O -> 4-O-methyl-alpha-D-glucuronic acid + xylotetraose
Crystal structure: sitting drop vapor diffusion method, using 16% (w/v) PEG 2000 MME and 0.1 M Tris pH 7.0

Chong, S.L.; Battaglia, E.; Coutinho, P.M.; Henrissat, B.; Tenkanen, M.; de Vries, R.P. The alpha-glucuronidase Agu1 from Schizophyllum commune is a member of a novel glycoside hydrolase family (GH115) (2011), Appl. Microbiol. Biotechnol., 90, 1323-1332.
Organisms: Schizophyllum commune, Schizophyllum commune UU-S050.19
Substrates and products: 3-O-methyl-beta-D-glucopyranuronosyl-(1->2)-[beta-D-xylopyranosyl-(1->4)]-beta-D-xylopyranosyl-(1->4)-D-xylopyranose + H2O -> 3-O-methyl-alpha-D-glucuronic acid + beta-D-xylopyranosyl-(1->4)-beta-D-xylopyranosyl-(1->4)-D-xylopyranose [Schizophyllum commune, Schizophyllum commune UU-S050.19]; alpha-glucuronidase cleaves the alpha-(1->2)-glycosidic linkage between 4-O-methyl-alpha-D-glucopyranosyl uronic acid/D-glucopyranosyl uronic acid and xylopyranosyl residues in xylo-oligosaccharides or glucuronoxylans [Schizophyllum commune, Schizophyllum commune UU-S050.19]
Expression: down-regulated (low expression of alpha-glucuronidase agu1 is observed on glucuronic acid) [Schizophyllum commune]; alpha-glucuronidase agu1 is not expressed on glucose and xylose [Schizophyllum commune]
Post-translational modification: glycoprotein [Schizophyllum commune]
Subunits: x * 107000, mature protein, calculated from amino acid sequence [Schizophyllum commune]
Molecular weight: 107000 Da (x * 107000, mature protein, calculated from amino acid sequence) [Schizophyllum commune]
pI: 4.5 (calculated from amino acid sequence) [Schizophyllum commune]

Rosa, L.; Ravanal, M.C.; Mardones, W.; Eyzaguirre, J. Characterization of a recombinant alpha-glucuronidase from Aspergillus fumigatus (2013), Fungal Biol., 117, 380-387.
Organisms: Aspergillus fumigatus, Aspergillus fumigatus A1163
Substrates and products: birchwood xylan oligosaccharides + H2O -> ? (the enzyme is active only in the presence of small oligosaccharides from birchwood xylan) [Aspergillus fumigatus, Aspergillus fumigatus A1163]; the enzyme binds strongly to cellulose without hydrolyzing it [Aspergillus fumigatus, Aspergillus fumigatus A1163]; the enzyme is inactive using birchwood xylan as substrate [Aspergillus fumigatus, Aspergillus fumigatus A1163]
Subunits: x * 100000, SDS-PAGE [Aspergillus fumigatus]; 2 * 91725, calculated from amino acid sequence [Aspergillus fumigatus]
Molecular weight: 91725 Da (2 * 91725, calculated from amino acid sequence) [Aspergillus fumigatus]; 100000 Da (x * 100000, SDS-PAGE) [Aspergillus fumigatus]
pH optimum: 4.5-5 [Aspergillus fumigatus]
Temperature optimum: 37 °C [Aspergillus fumigatus]
Cloning: expressed in Pichia pastoris strain GS115 [Aspergillus fumigatus]
Purification: Ni-NTA column chromatography, and gel filtration [Aspergillus fumigatus]

Rogowski, A.; Basle, A.; Farinas, C.S.; Solovyova, A.; Mortimer, J.C.; Dupree, P.; Gilbert, H.J.; Bolam, D.N. Evidence that GH115 alpha-glucuronidase activity, which is required to degrade plant biomass, is dependent on conformational flexibility (2014), J. Biol. Chem., 289, 53-64.
Organisms: Bacteroides ovatus, Bacteroides ovatus GH115
Natural substrates and products: beechwood xylan + H2O -> 4-O-methyl-alpha-D-glucuronic acid + D-glucuronic acid + ? [Bacteroides ovatus, Bacteroides ovatus GH115]; birchwood xylan + H2O -> 4-O-methyl-alpha-D-glucuronic acid + glucuronic acid [Bacteroides ovatus, Bacteroides ovatus GH115]
Substrates and products: 4-O-Me-GlcA-alpha-(1->2)-Xyl-beta(1->4)-Xyl + H2O -> ? [Bacteroides ovatus, Bacteroides ovatus GH115]; glucuronoxylan + H2O -> 4-O-methyl-alpha-D-glucuronic acid + ? [Bacteroides ovatus, Bacteroides ovatus GH115]; glucuronoxylan alpha-(4-O-methyl)-glucuronide + H2O -> xylotriose + xylotetraose + ? [Bacteroides ovatus, Bacteroides ovatus GH115]; Xyl-beta-(1->4)-[4-O-Me-GlcA-alpha-(1->2)]-Xyl-beta(1->4)-Xyl + H2O -> ? [Bacteroides ovatus]
KM: 0.3 mM for birchwood xylan (in 50 mM sodium phosphate, 12 mM citrate buffer, pH 6.5, at 37°C) [Bacteroides ovatus]; 0.4 mM for beechwood xylan (in 50 mM sodium phosphate, 12 mM citrate buffer, pH 6.5, at 37°C) [Bacteroides ovatus]; 4.5 mM for Xyl-beta-(1->4)-[4-O-Me-GlcA-alpha-(1->2)]-Xyl-beta(1->4)-Xyl (in 50 mM sodium phosphate, 12 mM citrate buffer, pH 6.5, at 37°C) [Bacteroides ovatus]; 19.5 mM for 4-O-Me-GlcA-alpha-(1->2)-Xyl-beta(1->4)-Xyl (in 50 mM sodium phosphate, 12 mM citrate buffer, pH 6.5, at 37°C) [Bacteroides ovatus]
kcat: 11.1 s-1 for birchwood xylan (in 50 mM sodium phosphate, 12 mM citrate buffer, pH 6.5, at 37°C) [Bacteroides ovatus]; 11.6 s-1 for beechwood xylan (in 50 mM sodium phosphate, 12 mM citrate buffer, pH 6.5, at 37°C) [Bacteroides ovatus]; 18.4 s-1 for 4-O-Me-GlcA-alpha-(1->2)-Xyl-beta(1->4)-Xyl (in 50 mM sodium phosphate, 12 mM citrate buffer, pH 6.5, at 37°C) [Bacteroides ovatus]; 53.9 s-1 for Xyl-beta-(1->4)-[4-O-Me-GlcA-alpha-(1->2)]-Xyl-beta(1->4)-Xyl (in 50 mM sodium phosphate, 12 mM citrate buffer, pH 6.5, at 37°C) [Bacteroides ovatus]
kcat/KM: 1 mM-1 s-1 for 4-O-Me-GlcA-alpha-(1->2)-Xyl-beta(1->4)-Xyl (in 50 mM sodium phosphate, 12 mM citrate buffer, pH 6.5, at 37°C) [Bacteroides ovatus]; 12 mM-1 s-1 for Xyl-beta-(1->4)-[4-O-Me-GlcA-alpha-(1->2)]-Xyl-beta(1->4)-Xyl (in 50 mM sodium phosphate, 12 mM citrate buffer, pH 6.5, at 37°C) [Bacteroides ovatus]; 29 mM-1 s-1 for beechwood xylan (in 50 mM sodium phosphate, 12 mM citrate buffer, pH 6.5, at 37°C) [Bacteroides ovatus]; 37 mM-1 s-1 for birchwood xylan (in 50 mM sodium phosphate, 12 mM citrate buffer, pH 6.5, at 37°C) [Bacteroides ovatus]
Variants: D192A (the mutant shows wild type activity) [Bacteroides ovatus]; D206A (the mutant shows strongly reduced activity compared to the wild type enzyme) [Bacteroides ovatus]; D332A (inactive) [Bacteroides ovatus]; D396N (the mutant shows strongly reduced activity compared to the wild type enzyme) [Bacteroides ovatus]; D478A (the mutant shows wild type activity) [Bacteroides ovatus]; E162A (the mutant shows wild type activity) [Bacteroides ovatus]; E375A (almost inactive) [Bacteroides ovatus]; E782A (the mutant shows reduced activity compared to the wild type enzyme) [Bacteroides ovatus]; E785A (the mutant shows reduced activity compared to the wild type enzyme) [Bacteroides ovatus]; H275A (the mutant shows severely reduced activity compared to the wild type enzyme) [Bacteroides ovatus]; H275A/H422A (inactive) [Bacteroides ovatus]; H422A (almost inactive) [Bacteroides ovatus]; K374A (the mutant shows strongly reduced activity compared to the wild type enzyme) [Bacteroides ovatus]; N205A (the mutant shows strongly reduced activity compared to the wild type enzyme) [Bacteroides ovatus]; N398A (the mutant shows strongly reduced activity compared to the wild type enzyme) [Bacteroides ovatus]; N462A (the mutant shows strongly reduced activity compared to the wild type enzyme) [Bacteroides ovatus]; R328A (almost inactive) [Bacteroides ovatus]; W169A (the mutant shows wild type activity) [Bacteroides ovatus]; W249A (the mutant shows severely reduced activity compared to the wild type enzyme) [Bacteroides ovatus]; Y373A (the mutant shows strongly reduced activity compared to the wild type enzyme) [Bacteroides ovatus]; Y420A (the mutant shows severely reduced activity compared to the wild type enzyme) [Bacteroides ovatus]; Y425A (the mutant shows strongly reduced activity compared to the wild type enzyme) [Bacteroides ovatus]; Y788A (the mutant shows reduced activity compared to the wild type enzyme) [Bacteroides ovatus]; Y792A (the mutant shows strongly reduced activity compared to the wild type enzyme) [Bacteroides ovatus]
Subunits: homodimer (2 * 85000, calculated from amino acid sequence) [Bacteroides ovatus]
Molecular weight: 85000 Da (2 * 85000, calculated from amino acid sequence) [Bacteroides ovatus]; 199000 Da (analytical ultracentrifugation) [Bacteroides ovatus]
pH optimum: 7 [Bacteroides ovatus]
Crystal structure: using 19% (w/v) PEG3350, 0.2 M sodium citrate, pH 5.5 [Bacteroides ovatus]
Cloning: expressed in Escherichia coli BL21(DE3) cells [Bacteroides ovatus]
Purification: immobilized metal affinity chromatography and Superdex 75 gel filtration [Bacteroides ovatus]

Lee, C.C.; Kibblewhite, R.E.; Wagschal, K.; Li, R.; Robertson, G.H.; Orts, W.J. Isolation and characterization of a novel GH67 alpha-glucuronidase from a mixed culture (2012), J. Ind. Microbiol. Biotechnol., 39, 1245-1251.
Organisms: uncultured bacterium
Natural substrates and products: birchwood xylan + H2O -> 4-O-methyl-alpha-D-glucuronic acid + ?
Metals and ions: Mn2+ (the presence of manganese produces higher activity (117.4%)); enzyme activity is not dramatically impacted by Co2+, Cu2+, Fe2+, Li+, Mg2+, and Zn2+ at 1 mM
Activators (+): xylanase (when the enzyme is used in combination with xylanase, a large stimulation in activity occurs)
Inhibitors (-): Ca2+ (Ca2+ addition results in a slight activity decrease (86.3%))
Subunits: x * 84500, calculated from amino acid sequence
Molecular weight: 84500 Da (x * 84500, calculated from amino acid sequence)
pH optimum: 7-8
pH range: 6-9 (there is a dramatic decrease in enzyme activity at pH 6.0 and pH 9.0, and there is little activity at pH 4.0 and pH 5.0)
Temperature optimum: 45 °C
Thermal stability: 40-60 °C (after 2 h at 40 and 50°C, the enzyme retains most of the initial activity. At 60 °C, half of the activity is lost at 30 min, and no activity remains after 1 h)
Cloning: expressed in Escherichia coli BL21(DE3)pLysE cells
Purification: HisTrap HP column chromatography

Jia, X.; Mi, S.; Wang, J.; Qiao, W.; Peng, X.; Han, Y. Insight into glycoside hydrolases for debranched xylan degradation from extremely thermophilic bacterium Caldicellulosiruptor lactoaceticus (2014), PLoS ONE, 9, e106482.
Organisms: Caldicellulosiruptor acetigenus, Caldicellulosiruptor acetigenus DSM 9545
Natural substrates and products: beechwood xylan + H2O -> 4-O-methyl-alpha-D-glucuronic acid + ? [Caldicellulosiruptor acetigenus, Caldicellulosiruptor acetigenus DSM 9545]
Substrates and products: aldobiouronic acid + H2O -> 2 D-xylose + 4-O-methyl-D-glucuronic acid [Caldicellulosiruptor acetigenus, Caldicellulosiruptor acetigenus DSM 9545]
Localisation: intracellular [Caldicellulosiruptor acetigenus]
Subunits: homodimer (2 * 80000, SDS-PAGE) [Caldicellulosiruptor acetigenus]; homodimer (2 * 80343, calculated from amino acid sequence) [Caldicellulosiruptor acetigenus]
Molecular weight: 80000 Da (2 * 80000, SDS-PAGE) [Caldicellulosiruptor acetigenus]; 80343 Da (2 * 80343, calculated from amino acid sequence) [Caldicellulosiruptor acetigenus]; 163700 Da (gel filtration) [Caldicellulosiruptor acetigenus]
pH optimum: 6.5 [Caldicellulosiruptor acetigenus]
pH range: 5-8 (more than 50% activity between pH 5.0 and 8.0) [Caldicellulosiruptor acetigenus]
Temperature optimum: 75 °C [Caldicellulosiruptor acetigenus]
Temperature range: 40-90 °C (more than 60% activity between 40 and 90°C) [Caldicellulosiruptor acetigenus]
Cloning: expressed in Escherichia coli BL21(DE3) cells [Caldicellulosiruptor acetigenus]
Purification: Ni-affinity column chromatography and Superdex 200 gel filtration [Caldicellulosiruptor acetigenus]

Wang, L.; Shi, H.; Xu, B.; Li, X.; Zhang, Y.; Wang, F. Characterization of Thermotoga thermarum DSM 5069 alpha-glucuronidase and synergistic degradation of xylan (2016), BioResources, 11, 5767-5779.
Organisms: Pseudothermotoga thermarum, Pseudothermotoga thermarum DSM 5069
Substrates and products: 4-O-methyl-alpha-D-glucopyranosyl-(1->2)-beta-D-xylopyranosyl-(1->4)-beta-D-xylopyranose + H2O => 4-O-methyl-alpha-D-glucopyranose + 4-O-beta-D-xylopyranosyl-beta-D-xylopyranose [Pseudothermotoga thermarum, Pseudothermotoga thermarum DSM 5069]; 4-O-methyl-beta-D-glucopyranuetaronosyl-(1->2)-b-D-xylopyranosyl-(1->4)-beta-D-xylopyranosyl-(1->4)-beta-D-xylopyranose + H2O -> ? [Pseudothermotoga thermarum, Pseudothermotoga thermarum DSM 5069]; aldobiuronic acid + H2O -> D-xylose + ? [Pseudothermotoga thermarum, Pseudothermotoga thermarum DSM 5069]
KM: 3 mM for 4-O-methyl-beta-D-glucopyranuetaronosyl-(1->2)-b-D-xylopyranosyl-(1->4)-beta-D-xylopyranosyl-(1->4)-beta-D-xylopyranose (pH 6.5, 80°C) [Pseudothermotoga thermarum]
kcat: 117 s-1 for 4-O-methyl-beta-D-glucopyranuetaronosyl-(1->2)-b-D-xylopyranosyl-(1->4)-beta-D-xylopyranosyl-(1->4)-beta-D-xylopyranose (pH 6.5, 80°C) [Pseudothermotoga thermarum]
Specific activity: 57.5 µmol/min/mg (pH 6.5, 80°C) [Pseudothermotoga thermarum]
Subunits: x * 70000, SDS-PAGE [Pseudothermotoga thermarum]
Molecular weight: 70000 Da (x * 70000, SDS-PAGE) [Pseudothermotoga thermarum]
pH optimum: 6.5 [Pseudothermotoga thermarum]
Temperature optimum: 80 °C [Pseudothermotoga thermarum]
Thermal stability: 65 °C (2 h, 98% residual activity) [Pseudothermotoga thermarum]
Crystal structure: structural analysis. Residue E288 acts at the catalytic proton donor, D367 and E395 are likely nucleophilic bases [Pseudothermotoga thermarum]
Cloning: expression in Escherichia coli [Pseudothermotoga thermarum]
Application: degradation (xylan degradation by endoxylanase Xyn10A is enhanced by about 10% in presence of AguA) [Pseudothermotoga thermarum]

Septiningrum, K.; Ohi, H.; Waeonukul, R.; Pason, P.; Tachaapaikoon, C.; Ratanakhanokchai, K.; Sermsathanaswadi, J.; Deng, L.; Prawitwong, P.; Kosugi, A. The GH67 alpha-glucuronidase of Paenibacillus curdlanolyticus B-6 removes hexenuronic acid groups and facilitates biodegradation of the model xylooligosaccharide hexenuronosyl xylotriose (2015), Enzyme Microb. Technol., 71, 28-35.
Organisms: Paenibacillus curdlanolyticus, Paenibacillus curdlanolyticus B-6
Substrates and products: 4-deoxy-beta-L-threo-hex-4-enopyranosyl-(1->2)-beta-D-xylopyranosyl-(1->4)-beta-D-xylopyranosyl-(1->4)-beta-D-xylopyranose + H2O => 4-deoxy-beta-L-threo-hex-4-enopyranose + beta-D-xylopyranosyl-(1->4)-beta-D-xylopyranosyl-(1->4)-beta-D-xylopyranose [Paenibacillus curdlanolyticus]; aldouronic acid + H2O -> ? [Paenibacillus curdlanolyticus]; the enzyme additionally shows alpha-glucuronidase activities, reaction of EC 3.2.1.139, with high specific activity for methylglucoronate side groups of aldouronic acids, while no activity is observed with birchwood xylan, 4-O-methyl-D-glucurono-D-xylan, or 4-nitrophenyl-beta-D-glucopyranoside [Paenibacillus curdlanolyticus, Paenibacillus curdlanolyticus B-6]
kcat: 1082 s-1 for aldouronic acid (pH 6.0, 40°C) [Paenibacillus curdlanolyticus]
Subunits: x * 77300, calculated [Paenibacillus curdlanolyticus]
Molecular weight: 77300 Da (x * 77300, calculated) [Paenibacillus curdlanolyticus]
pH optimum: 6 [Paenibacillus curdlanolyticus]
Temperature optimum: 40 °C [Paenibacillus curdlanolyticus]
pH stability: 4-7 [Paenibacillus curdlanolyticus]
Application: degradation (intracellular extract from Paenibacillus curdlanolyticus B-6, with synergistic alpha-glucuronidase and beta-xylosidase activities, degrades hexenuronosyl xylotriose to hexenuronic acid and xylotriose) [Paenibacillus curdlanolyticus]

Wang, W.; Yan, R.; Nocek, B.P.; Vuong, T.V.; Di Leo, R.; Xu, X.; Cui, H.; Gatenholm, P.; Toriz, G.; Tenkanen, M.; Savchenko, A.; Master, E.R. Biochemical and structural characterization of a five-domain GH115 alpha-Glucuronidase from the marine bacterium Saccharophagus degradans 2-40T (2016), J. Biol. Chem., 291, 14120-14133.
Organisms: Saccharophagus degradans, Saccharophagus degradans DSM 17024
Substrates and products: birchwood xylan + H2O -> 4-O-methyl-D-glucuronic acid + D-glucuronic acid + ? [Saccharophagus degradans]; the enzyme shows activity toward glucuronoxylan and oligomers thereof with preference toward 4-O-methyl glucopyranosyluronic acid linked to internal xylopyranosyl residues [Saccharophagus degradans, Saccharophagus degradans DSM 17024]; oat spelt xylan + H2O -> 4-O-methyl-D-glucuronic acid + D-glucuronic acid + ? (product: 1% of the activity with birchwood xylan) [Saccharophagus degradans]; spruce arabinoxylan + H2O -> 4-O-methyl-D-glucuronic acid + D-glucuronic acid + ? (product: 37% of the activity with birchwood xylan) [Saccharophagus degradans]
Inhibitors (-): Ag+ (1 mM, 30% residual activity) [Saccharophagus degradans]; Cd2+ (1 mM, 40% residual activity) [Saccharophagus degradans]; Cu2+ (1 mM, no residual activity) [Saccharophagus degradans]; Hg2+ (1 mM, no residual activity) [Saccharophagus degradans]; not inhibitory: EDTA at 10 mM [Saccharophagus degradans]; Ni2+ (1 mM, 70% residual activity) [Saccharophagus degradans]; Zn2+ (1 mM, 10% residual activity) [Saccharophagus degradans]
KM: for birchwood xylan (km value of wild-type 43 mg/ml, pH 6.5, 40°C) [Saccharophagus degradans]
kcat: 0.008 s-1 for birchwood xylan (mutant R331A, pH 6.5, 40°C) [Saccharophagus degradans]; 0.3 s-1 for birchwood xylan (mutant E381A, pH 6.5, 40°C) [Saccharophagus degradans]; 1 s-1 for birchwood xylan (mutant D215A, pH 6.5, 40°C) [Saccharophagus degradans]; 86 s-1 for birchwood xylan (mutant F696A, pH 6.5, 40°C) [Saccharophagus degradans]; 116 s-1 for birchwood xylan (mutant W689A, pH 6.5, 40°C) [Saccharophagus degradans]; 129 s-1 for birchwood xylan (mutant W773A, pH 6.5, 40°C) [Saccharophagus degradans]; 289 s-1 for birchwood xylan (wild-type, pH 6.5, 40°C) [Saccharophagus degradans]
kcat/KM: for birchwood xylan (kcat/Km value of wild-type 6.7 ml/s/ml, pH 6.5, 40°C) [Saccharophagus degradans]
Variants: D215A (15fold decrease in catalytic efficiency) [Saccharophagus degradans]; D335A (complete loss of activtiy) [Saccharophagus degradans]; D335A (weak binding of substrate) [Saccharophagus degradans]; E216A (complete loss of activtiy) [Saccharophagus degradans]; E381A (330fold decrease in catalytic efficiency) [Saccharophagus degradans]; F696A (3-5fold decrease in kcat value) [Saccharophagus degradans]; R331A (26000fold decrease in catalytic efficiency) [Saccharophagus degradans]; W689A (3-5fold decrease in kcat value) [Saccharophagus degradans]; W773A (3-5fold decrease in kcat value) [Saccharophagus degradans]
Subunits: dimer (2 * 109992, calculated) [Saccharophagus degradans]
Molecular weight: 70800 Da (sedimentation-equilibrium ultracentrifugation) [Saccharophagus degradans]
pH optimum: 6.5 [Saccharophagus degradans]
pH stability: 5.5-9.5 (4°C, 24 h, more than 50% residual activity) [Saccharophagus degradans]
Thermal stability: 35 °C (half-life 90 min) [Saccharophagus degradans]; 40 °C (half-life 60 min) [Saccharophagus degradans]; 50 °C (half-life 2 min) [Saccharophagus degradans]; 70 °C (2 min, complete loss of activtiy) [Saccharophagus degradans]
Crystal structure: structure reveals a five-domain architecture, with an additional insertion C+ domain that has significant impact on the domain arrangement of the protein monomer and its dimerization. The participation of domain C+ in substrate binding is supported by reduced substrate inhibition upon introducing W773A, W689A, and F696A substitutions within this domain. In addition to Asp335, residue Glu216 is essential for the catalytic activtiy [Saccharophagus degradans]
Cloning: expression in Escherichia coli [Saccharophagus degradans]

Enzyme: EC 3.2.1.131: xylan alpha-1,2-glucuronosidase.
Class: Hydrolases > Glycosylases > Glycosidases, i.e. enzymes that hydrolyse O- and S-glycosyl compounds
Synonyms: Agu1, Agu115A, Agu67A, AguA, alpha-(1->2)-glucuronidase, alpha-glucuronidase, AugA, DEG75-AG, GH67, GlcA115A, glucuronidase, 1,2-alpha-, Sde_1755, Theth_0154
Ishihara 1988, Protein: 307 [Agaricus bisporus, Agaricus bisporus 307]; No.4; No.5; No.3 [Trichoderma sp.]; No.3 [Trichoderma sp. No.3]; No.4 [Trichoderma sp. No.4]; No.5 [Trichoderma sp. No.5]; highest active producer among Trichoderma and 5 basidomycete species [Tyromyces palustris]
Zaide 2001, Protein: T-6 [Geobacillus stearothermophilus, Geobacillus stearothermophilus T-6]
Teplitsky 1999, Protein: T-6 [Geobacillus stearothermophilus, Geobacillus stearothermophilus T-6]
Mierzwa 2005, Protein: growth on wheat bran
Lee 2009, Names used: alpha-glucuronidase [Geobacillus stearothermophilus]
Ryabova 2009, Protein: PICST_61283 (A3LY17)
Ryabova 2009, Names used: alpha-glucuronidase
Fujimoto 2011, Names used: alpha-glucuronidase; GlcA115A (the alpha-glucuronidase belongs to glycosyl hydrolase family 115)
Chong 2011, Protein: Agu1 (F5BAP8) [Schizophyllum commune, Schizophyllum commune UU-S050.19]
Chong 2011, Names used: Agu1 [Schizophyllum commune]; alpha-glucuronidase [Schizophyllum commune]
Rosa 2013, Names used: AguA [Aspergillus fumigatus]; alpha-glucuronidase [Aspergillus fumigatus]
Rogowski 2014, Names used: Agu115A [Bacteroides ovatus]; alpha-glucuronidase [Bacteroides ovatus]
Lee 2012, Protein: I2E7L0
Lee 2012, Names used: alpha-glucuronidase; DEG75-AG
Jia 2014, Names used: Agu67A [Caldicellulosiruptor acetigenus]; alpha-glucuronidase [Caldicellulosiruptor acetigenus]
Wang 2016a, Protein: Theth_0154 (F7YUS1) [Pseudothermotoga thermarum, Pseudothermotoga thermarum DSM 5069]
Wang 2016a, Names used: AguA [Pseudothermotoga thermarum]; Theth_0154 [Pseudothermotoga thermarum]
Septiningrum 2015, Protein: A0A0A0V7L5 (cf. EC 3.2.1.131) [Paenibacillus curdlanolyticus, Paenibacillus curdlanolyticus B-6]
Septiningrum 2015, Names used: AugA [Paenibacillus curdlanolyticus]; GH67 [Paenibacillus curdlanolyticus]
Wang 2016b, Protein: Sde_1755 (Q21JW4) [Saccharophagus degradans, Saccharophagus degradans DSM 17024]
Wang 2016b, Names used: Agu115A [Saccharophagus degradans]; Sde_1755 [Saccharophagus degradans]